inpp5b (ZFIN:ZDB-GENE-110411-228)
GO-CAM causal activity model. Organism: Danio rerio.

Annotated activities:
- inpp5b acts causally upstream of or within Kupffer's vesicle development [PMID 23805271]
- inpp5b acts causally upstream of or within cilium assembly [PMID 23805271]
- inpp5b acts causally upstream of or within response to epinephrine [PMID 23805271]
- inpp5b acts causally upstream of or within melanosome transport [PMID 23805271]
- inpp5b acts causally upstream of or within pronephric duct morphogenesis [PMID 23805271]